iKS1317 (BioModels BIOMD0000001087): Caprolactam degradation
Organism: an unnamed organism
2 reactions and 7 genes.
The model assigns no subsystems; reactions are grouped by the KEGG pathway of their KEGG reaction, so a group may be only a fragment of its pathway.

reaction | equation | compartment | EC | gene rule | PMID
DHACOAH: 2,3-dehydroadipyl-CoA hydratase | 2,3-dehydroadipyl-CoA + H2O <-> (3S)-3-Hydroxyadipyl-CoA | cytoplasm | 4.2.1.17 | SC5F2A.15 [SCO6732] or SCD10.16 [SCO4384] | -
HADPCOADH3: 3-hydroxyadipyl-CoA dehydrogenase (NAD+) | (3S)-3-Hydroxyadipyl-CoA + Nicotinamide adenine dinucleotide <-> H+ + Nicotinamide adenine dinucleotide - reduced + 3-Oxoadipyl-CoA | cytoplasm | 1.1.1.35, 1.1.1.157 | SC5F2A.15 [SCO6732] or SCBAC19F3.11 [SCO0984] or SCI35.13 [SCO1591] or SCH69.04c [SCO3834] or 2SC6G5.29 [SCO5385] or SCO6475 | -

Genes: SC5F2A.15, SCD10.16, SCBAC19F3.11, SCI35.13, SCH69.04c, 2SC6G5.29, SCO6475